Curated chemical-gene interactions, Comparative Toxicogenomics Database
Organism: Homo sapiens

The compound affects the activity of protein:
- CLCN1 (PMID 10953042)

The compound affects the activity of protein mutant form:
- CLCN1 (PMID 11408615)

The compound analog affects the activity of protein:
- CLCN1 (PMID 10953042)

The compound analog results in decreased activity of protein:
- CLCN1 (PMID 12130677)

Compound: 2-(4-chlorophenoxy)propionic acid (MeSH C048213)
